Aurora A signaling
Source: NCI Pathway Interaction Database, through Pathway Commons. Organism: Homo sapiens.
These relations were computed from reaction records, so a cited paper may support only one of the underlying steps.

Network:
- estrogen affects AKT1 [PMID 9094314, 12538620, 15048073, 15339792, 15843522, 16894566 and 2 more].
- AURKA changes the state of NFKBIA [PMID 7479976, 7739562, 7796813, 7878466, 8550590, 8649784 and 110 more].
- AURKAIP1 changes the state of AURKA, OAZ1 [PMID 17125467, 17452972].
- CENPA changes the state of AURKB [PMID 11516652, 11756469, 12419797, 12925766, 14667408, 15249581 and 4 more].
- PRKACA changes the state of AURKA [PMID 11039908, 13678582, 14580337, 15173575, 16082213, 16083426 and 55 more].
- RAN changes the state of TPX2 [PMID 11163242, 12577065, 14600264].
- AURKA controls phosphorylation of AKT1 [PMID 9094314, 12538620, 15048073, 15339792, 15843522, 16894566 and 2 more]; CDC25B [PMID 15128871, 16082213, 16861915, 21640712, 22424773, 22451695 and 8 more]; CENPA [PMID 11171370, 11756469, 14667408, 16916643, 17276342, 18243099 and 12 more]; DLGAP5 [PMID 15987997, 18220336, 18669648, 19276368, 19690332, 19691289 and 15 more]; NDEL1 [PMID 15687499, 17060449, 17545617]; NFKBIA [PMID 7479976, 7739562, 7796813, 7878466, 8550590, 8649784 and 110 more]; TACC3 [PMID 15687499, 17060449, 17545617, 18032922, 18212344, 18669648 and 18 more]; TP53 [PMID 1406679, 7596441, 8327466, 9254608, 10644693, 10656795 and 63 more].
- AURKB controls phosphorylation of CENPA [PMID 11171370, 11756469, 14667408, 16916643, 17276342, 18243099 and 12 more].
- BIRC5 controls phosphorylation of CENPA [PMID 11756469, 14667408].
- GSK3B controls phosphorylation of AURKA [PMID 14724178].
- PRKACA controls phosphorylation of AURKA [PMID 11039908, 15173575, 16082213, 16083426, 16222244, 16246726 and 52 more].
- AURKA controls transport of AKT1 [PMID 9094314, 12538620, 15048073, 15339792, 15843522, 16894566 and 2 more].
- Found in complexes with one another: AURKA, CKAP5, TACC1, TDRD7 [PMID 14603251].
- Found in complexes with one another: AURKA, BIRC5, RASA1 [PMID 11976319].
- Found in complexes with one another: AURKA, NDEL1, TACC3.
- Found in complexes with one another: AJUBA, AURKA.
- Found in complexes with one another: AURKA, BRCA1.
- Found in complexes with one another: AURKA, CPEB1.
- Found in complexes with one another: AURKA, GADD45A.
- Found in complexes with one another: AURKA, OAZ1.
- Found in complexes with one another: AURKA, PAK1.
- Found in complexes with one another: AURKA, PPP2R5D.
- Found in complexes with one another: AURKA, TPX2.
- Found in complexes with one another: ARHGEF7, GIT1, PAK1 [PMID 11157752, 15182672, 16944954, 18716323, 22179838].
- Found in complexes with one another: KPNA1, KPNB1, TPX2 [PMID 7892216, 10353244, 10523667, 14681455, 26173234].

Genes (31): AJUBA, AKT1, ARHGEF7, AURKA, AURKAIP1, AURKB, BIRC5, BRCA1, CDC25B, CENPA, CKAP5, CPEB1, DLGAP5, GADD45A, GIT1, GSK3B, KPNA1, KPNB1, NDEL1, NFKBIA, OAZ1, PAK1, PPP2R5D, PRKACA, RAN, RASA1, TACC1, TACC3, TDRD7, TP53, TPX2
Small molecules (1): estrogen